Pathway: chorismate biosynthesis
Organism: Escherichia coli O1:K1 / APEC

Class: Metabolic intermediate biosynthesis

Sub-pathway: chorismate from D-erythrose 4-phosphate and phosphoenolpyruvate
Step 2 of 7: 3-dehydroquinate synthase, gene aroB (Ecok1_33620), UniProt A1AGR6, EC 4.2.3.4
  7-phospho-2-dehydro-3-deoxy-D-arabino-heptonate = 3-dehydroquinate + phosphate [RHEA:21968]
  Cofactors: Co(2+), Zn(2+), NAD(+)
  Location: Cytoplasm
  Function: Catalyzes the conversion of 3-deoxy-D-arabino-heptulosonate 7-phosphate (DAHP) to dehydroquinate (DHQ).
  Evidence for the pathway: by sequence model
Step 3 of 7: 3-dehydroquinate dehydratase, gene aroD (Ecok1_15760), UniProt A1ABN0, EC 4.2.1.10
  3-dehydroquinate = 3-dehydroshikimate + H2O [RHEA:21096]
  Evidence for the pathway: by sequence model
Step 4 of 7: Shikimate dehydrogenase (NADP(+)), gene aroE (Ecok1_32690), UniProt A1AGH3, EC 1.1.1.25
  shikimate + NADP(+) = 3-dehydroshikimate + NADPH + H(+) [RHEA:17737]
  Evidence for the pathway: by sequence model
Step 4 of 7: Quinate/shikimate dehydrogenase, gene ydiB (Ecok1_15750), UniProt A1ABM9, EC 1.1.1.282
  L-quinate + NAD(+) = 3-dehydroquinate + NADH + H(+) [RHEA:22364]
  L-quinate + NADP(+) = 3-dehydroquinate + NADPH + H(+) [RHEA:18425]
  shikimate + NADP(+) = 3-dehydroshikimate + NADPH + H(+) [RHEA:17737]
  shikimate + NAD(+) = 3-dehydroshikimate + NADH + H(+) [RHEA:17741]
  Function: The actual biological function of YdiB remains unclear, nor is it known whether 3-dehydroshikimate or quinate represents the natural substrate. Catalyzes the reversible NAD-dependent reduction of both 3-dehydroshikimate (DHSA) and 3-dehydroquinate to yield shikimate (SA) and quinate, respectively. It can use both NAD or NADP for catalysis, however it has higher catalytic efficiency with NAD.
  Evidence for the pathway: by sequence model
Step 5 of 7: Shikimate kinase 2, gene aroL (Ecok1_03560), UniProt A1A860, EC 2.7.1.71
  shikimate + ATP = 3-phosphoshikimate + ADP + H(+) [RHEA:13121]
  Cofactors: Mg(2+)
  Location: Cytoplasm
  Evidence for the pathway: by sequence model
Step 6 of 7: 3-phosphoshikimate 1-carboxyvinyltransferase, gene aroA (Ecok1_08310), UniProt A1A9I5, EC 2.5.1.19
  3-phosphoshikimate + phosphoenolpyruvate => 5-O-(1-carboxyvinyl)-3-phosphoshikimate + phosphate [RHEA:21256]
  Location: Cytoplasm
  Function: Catalyzes the transfer of the enolpyruvyl moiety of phosphoenolpyruvate (PEP) to the 5-hydroxyl of shikimate-3-phosphate (S3P) to produce enolpyruvyl shikimate-3-phosphate and inorganic phosphate.
  Evidence for the pathway: by sequence model
Step 7 of 7: Chorismate synthase, gene aroC (Ecok1_22240), UniProt A1ADH8, EC 4.2.3.5
  5-O-(1-carboxyvinyl)-3-phosphoshikimate = chorismate + phosphate [RHEA:21020]
  Cofactors: FMNH2
  Evidence for the pathway: by sequence model
